Reactions with no subsystem in Komagataella pastoris (part 2 of 3)
Subsystem of OptFlux repository model PpaMBEL1254, a genome-scale metabolic model of Komagataella pastoris. It holds 878 reactions.

300. R01209
   2 S-Adenosyl-L-methionine + Uroporphyrinogen III => 2 S-Adenosyl-L-homocysteine + Dihydrosirohydrochlorin + H+  (cytosol)

301. R01102
   Dihydrosirohydrochlorin + Nicotinamide adenine dinucleotide phosphate => H+ + Nicotinamide adenine dinucleotide phosphate - reduced + Sirohydrochlorin  (cytosol)

302. R01103
   Fe2+ + Sirohydrochlorin => 3 H+ + Siroheme C42H36FeN4O16  (cytosol)

303. R01246
   S-Adenosyl-L-methionine + ptdmeeta => S-Adenosyl-L-homocysteine + H+ + ptd2meeta  (cytosol)

304. R01268
   S-Adenosyl-L-methionine + ptd2meeta => S-Adenosyl-L-homocysteine + H+ + pc  (cytosol)

305. R01249
   dgr + pc => a_1agpc + triglyc  (cytosol)

306. R01244
   0.01 a_1agpc + 0.02 c100coa + 0.06 c120coa + 0.1 c140coa + 0.27 c160coa + 0.05 c180coa + 0.17 c161coa + 0.24 c181coa => Coenzyme A + pc  (cytosol)

307. R01265
   H2O + 0.005 pc => 0.02 c100 + 0.06 c120 + 0.5 Sn-Glycero-3-phosphocholine + H+ + 0.27 c160 + 0.17 c161 + 0.05 c180 + 0.24 c181 + 0.1 c140  (cytosol)

308. R00507
   c120 + 3 H+ + Malonyl CoA C24H33N7O19P3S + 2 Nicotinamide adenine dinucleotide phosphate - reduced => CO2 + Coenzyme A + H2O + 2 Nicotinamide adenine dinucleotide phosphate + c140  (cytosol)

309. R00488
   c140 + ATP C10H12N5O13P3 + Coenzyme A <=> c140coa + AMP C10H12N5O7P + Diphosphate  (cytosol)

310. R00378
   H+ + Nicotinamide adenine dinucleotide phosphate - reduced + O2 + c140coa => 2 H2O + Nicotinamide adenine dinucleotide phosphate + c141coa  (cytosol)

311. R00489
   c141 + ATP C10H12N5O13P3 + Coenzyme A <=> c141coa + AMP C10H12N5O7P + Diphosphate  (cytosol)

312. R00524
   c140coa + 3 H+ + Malonyl CoA C24H33N7O19P3S + 2 Nicotinamide adenine dinucleotide phosphate - reduced => CO2 + Coenzyme A + H2O + 2 Nicotinamide adenine dinucleotide phosphate + c160coa  (cytosol)

313. R00379
   H+ + Nicotinamide adenine dinucleotide phosphate - reduced + O2 + c160coa => 2 H2O + Nicotinamide adenine dinucleotide phosphate + c161coa  (cytosol)

314. R00491
   c161 + ATP C10H12N5O13P3 + Coenzyme A <=> c161coa + AMP C10H12N5O7P + Diphosphate  (cytosol)

315. R01280
   dgr + 0.02 c100coa + 0.06 c120coa + 0.17 c161coa + 0.24 c181coa + 0.27 c160coa + 0.05 c180coa + 0.1 c140coa => Coenzyme A + triglyc  (cytosol)

316. R01277
   H2O + triglyc => dgr + 0.02 c100 + 0.06 c120 + H+ + 0.27 c160 + 0.17 c161 + 0.05 c180 + 0.24 c181 + 0.1 c140  (cytosol)

317. R00508
   c140 + 3 H+ + Malonyl CoA C24H33N7O19P3S + 2 Nicotinamide adenine dinucleotide phosphate - reduced => CO2 + Coenzyme A + H2O + 2 Nicotinamide adenine dinucleotide phosphate + c160  (cytosol)

318. R00490
   c160 + ATP C10H12N5O13P3 + Coenzyme A <=> c160coa + AMP C10H12N5O7P + Diphosphate  (cytosol)

319. R00525
   c160coa + 3 H+ + Malonyl CoA C24H33N7O19P3S + 2 Nicotinamide adenine dinucleotide phosphate - reduced => CO2 + Coenzyme A + H2O + 2 Nicotinamide adenine dinucleotide phosphate + c180coa  (cytosol)

320. R00380
   H+ + Nicotinamide adenine dinucleotide phosphate - reduced + O2 + c180coa => 2 H2O + Nicotinamide adenine dinucleotide phosphate + c181coa  (cytosol)

321. R00381
   H+ + Nicotinamide adenine dinucleotide phosphate - reduced + O2 + c181coa => 2 H2O + Nicotinamide adenine dinucleotide phosphate + c182coa  (cytosol)

322. R00493
   c181 + ATP C10H12N5O13P3 + Coenzyme A <=> c181coa + AMP C10H12N5O7P + Diphosphate  (cytosol)

323. R00492
   c180 + ATP C10H12N5O13P3 + Coenzyme A <=> c180coa + AMP C10H12N5O7P + Diphosphate  (cytosol)

324. R01097
   c160coa + H+ + serL => a_3dsphgn + CO2 + Coenzyme A  (cytosol)

325. R00066
   a_3dsphgn + H+ + Nicotinamide adenine dinucleotide phosphate - reduced => Nicotinamide adenine dinucleotide phosphate + Sphinganine C18H40NO2  (cytosol)

326. R01027
   H+ + Nicotinamide adenine dinucleotide phosphate - reduced + O2 + Sphinganine C18H40NO2 => H2O + Nicotinamide adenine dinucleotide phosphate + Phytosphingosine C18H40NO3  (cytosol)

327. R01108
   ATP C10H12N5O13P3 + Phytosphingosine C18H40NO3 => ADP C10H12N5O10P2 + H+ + Phytosphingosine 1 phosphate C18H39NO6P  (cytosol)

328. R01026
   Phytosphingosine 1 phosphate C18H39NO6P => a_2hhxdal + Ethanolamine phosphate C2H7NO4P  (cytosol)

329. R01107
   ATP C10H12N5O13P3 + Sphinganine C18H40NO2 => ADP C10H12N5O10P2 + H+ + Sphinganine 1 phosphate C18H39NO5P  (cytosol)

330. R01113
   Sphinganine 1 phosphate C18H39NO5P => Ethanolamine phosphate C2H7NO4P + Hexadecanal C16H32O  (cytosol)

331. R00509
   c160 + 3 H+ + Malonyl CoA C24H33N7O19P3S + 2 Nicotinamide adenine dinucleotide phosphate - reduced => CO2 + Coenzyme A + H2O + 2 Nicotinamide adenine dinucleotide phosphate + c180  (cytosol)

332. R01306
   dgr + ATP C10H12N5O13P3 => pa + ADP C10H12N5O10P2  (cytosol)

333. R01239
   CTP C9H12N3O14P3 + H+ + pa <=> cdpdag + Diphosphate  (cytosol)

334. R01263
   cdpdag + Myo-Inositol => CMP C9H12N3O8P + H+ + ptd1ino  (cytosol)

335. R01271
   cdpdag + serL <=> CMP C9H12N3O8P + H+ + ps  (cytosol)

336. R01260
   ATP C10H12N5O13P3 + ptd1ino => ADP C10H12N5O10P2 + H+ + ptd3ino  (cytosol)

337. R01255
   ATP C10H12N5O13P3 + ptd3ino => ADP C10H12N5O10P2 + H+ + ptd134bp  (cytosol)

338. R01256
   ATP C10H12N5O13P3 + ptd3ino => ADP C10H12N5O10P2 + H+ + ptd135bp  (cytosol)

339. R01254
   H2O + ptd135bp => Phosphate + ptd3ino  (cytosol)

340. R01261
   ATP C10H12N5O13P3 + ptd1ino => ADP C10H12N5O10P2 + H+ + ptd4ino  (cytosol)

341. R01259
   ATP C10H12N5O13P3 + ptd4ino => ADP C10H12N5O10P2 + H+ + ptd145bp  (cytosol)

342. R01257
   H2O + ptd145bp => Phosphate + ptd4ino  (cytosol)

343. R01258
   H2O + ptd145bp => dgr + H+ + 1D myo Inositol 1 4 5 trisphosphate C6H9O15P3  (cytosol)

344. R01247
   ATP C10H12N5O13P3 + pa => ADP C10H12N5O10P2 + dagpy  (cytosol)

345. R01245
   dagpy + H2O => H+ + pa + Phosphate  (cytosol)

346. R00616
   Glycylpeptide C4H7N2O3R + c140coa => Coenzyme A + N Tetradecanoylglycylpeptide C18H32N2O4R  (cytosol)

347. R00649
   Sn-Glycero-3-phosphocholine + H2O => Choline C5H14NO + Glycerol 3-phosphate + H+  (cytosol)

348. R00315
   ATP C10H12N5O13P3 + Choline C5H14NO => ADP C10H12N5O10P2 + Choline phosphate C5H13NO4P + H+  (cytosol)

349. R01267
   H2O + pc => Choline C5H14NO + H+ + pa  (cytosol)

350. R01252
   S-Adenosyl-L-methionine + pe => S-Adenosyl-L-homocysteine + H+ + ptdmeeta  (cytosol)

351. R01200
   ATP C10H12N5O13P3 + TRNA(Tyr) + tyrL => AMP C10H12N5O7P + Diphosphate + L-Tyrosyl-tRNA(Tyr)  (cytosol)

352. R00624
   glnL + H2O + 5-Phospho-alpha-D-ribose 1-diphosphate => gluL + Diphosphate + 5-Phospho-beta-D-ribosylamine  (cytosol)

353. R00668
   Guanine + 5-Phospho-alpha-D-ribose 1-diphosphate => GMP C10H12N5O8P + Diphosphate  (cytosol)

354. R00601
   ATP C10H12N5O13P3 + GMP C10H12N5O8P <=> ADP C10H12N5O10P2 + GDP C10H12N5O11P2  (cytosol)

355. R00908
   GMP C10H12N5O8P + H2O => Guanosine + Phosphate  (cytosol)

356. R00651
   ATP C10H12N5O13P3 + Guanosine => ADP C10H12N5O10P2 + GMP C10H12N5O8P + H+  (cytosol)

357. R01041
   Guanosine + Phosphate <=> Guanine + Alpha-D-Ribose 1-phosphate  (cytosol)

358. R00667
   Guanine + H+ + H2O => Ammonium + Xanthine  (cytosol)

359. R01046
   Phosphate + Xanthosine <=> Alpha-D-Ribose 1-phosphate + Xanthine  (cytosol)

360. R01044
   Inosine + Phosphate <=> Hypoxanthine + Alpha-D-Ribose 1-phosphate  (cytosol)

361. R01229
   5-Phospho-alpha-D-ribose 1-diphosphate + Xanthine => Diphosphate + Xanthosine 5'-phosphate  (cytosol)

362. R00899
   H2O + Xanthosine 5'-phosphate => Phosphate + Xanthosine  (cytosol)

363. R00937
   Orotidine 5'-phosphate + Diphosphate <=> Orotate C5H3N2O4 + 5-Phospho-alpha-D-ribose 1-diphosphate  (cytosol)

364. R01212
   5-Phospho-alpha-D-ribose 1-diphosphate + Uracil => Diphosphate + UMP C9H11N2O9P  (cytosol)

365. R00901
   H2O + UMP C9H11N2O9P => Phosphate + Uridine  (cytosol)

366. R01218
   ATP C10H12N5O13P3 + Uridine => ADP C10H12N5O10P2 + H+ + UMP C9H11N2O9P  (cytosol)

367. R01205
   ATP C10H12N5O13P3 + UMP C9H11N2O9P <=> ADP C10H12N5O10P2 + UDP C9H11N2O12P2  (cytosol)

368. R00871
   H2O + UDP C9H11N2O12P2 => H+ + Phosphate + UMP C9H11N2O9P  (cytosol)

369. R00873
   ATP C10H12N5O13P3 + UDP C9H11N2O12P2 <=> ADP C10H12N5O10P2 + UTP C9H11N2O15P3  (cytosol)

370. R00349
   ATP C10H12N5O13P3 + Ammonium + UTP C9H11N2O15P3 => ADP C10H12N5O10P2 + CTP C9H12N3O14P3 + 2 H+ + Phosphate  (cytosol)

371. R00350
   ATP C10H12N5O13P3 + glnL + H2O + UTP C9H11N2O15P3 => ADP C10H12N5O10P2 + CTP C9H12N3O14P3 + gluL + 2 H+ + Phosphate  (cytosol)

372. R00582
   D-Glucose 1-phosphate + H+ + UTP C9H11N2O15P3 <=> Diphosphate + UDPglucose  (cytosol)

373. R00015
   UDPglucose <=> UDPgalactose  (cytosol)

374. R00034
   UDPglucose => a_13BDglcn + H+ + UDP C9H11N2O12P2  (cytosol)

375. R00032
   a_13BDglcn + H2O => glcD  (cytosol)

376. R00699
   ATP C10H12N5O13P3 + glcD => ADP C10H12N5O10P2 + D-Glucose 6-phosphate + H+  (cytosol)

377. R00576
   D-Glucose 6-phosphate + Nicotinamide adenine dinucleotide phosphate => a_6pgl + H+ + Nicotinamide adenine dinucleotide phosphate - reduced  (cytosol)

378. R00965
   a_6pgl + H2O => a_6pgc + H+  (cytosol)

379. R00648
   a_6pgc + Nicotinamide adenine dinucleotide phosphate => CO2 + Nicotinamide adenine dinucleotide phosphate - reduced + ru5pD  (cytosol)

380. R00370
   ru5pD => 3,4-dihydroxy-2-butanone 4-phosphate + Formate + H+  (cytosol)

381. R01067
   a_4r5au + 3,4-dihydroxy-2-butanone 4-phosphate => 6,7-Dimethyl-8-(1-D-ribityl)lumazine + 2 H2O + Phosphate  (cytosol)

382. R01068
   2 6,7-Dimethyl-8-(1-D-ribityl)lumazine => a_4r5au + Riboflavin C17H20N4O6  (cytosol)

383. R01065
   ATP C10H12N5O13P3 + Riboflavin C17H20N4O6 => ADP C10H12N5O10P2 + FMN C17H19N4O9P + H+  (cytosol)

384. R00540
   ATP C10H12N5O13P3 + FMN C17H19N4O9P + H+ => Flavin adenine dinucleotide oxidized + Diphosphate  (cytosol)

385. R00542
   FMN C17H19N4O9P + H+ + Nicotinamide adenine dinucleotide - reduced => Reduced FMN + Nicotinamide adenine dinucleotide  (cytosol)

386. R00543
   FMN C17H19N4O9P + H+ + Nicotinamide adenine dinucleotide phosphate - reduced => Reduced FMN + Nicotinamide adenine dinucleotide phosphate  (cytosol)

387. R01085
   ru5pD <=> xu5p  (cytosol)

388. R01086
   Alpha-D-Ribose 5-phosphate <=> ru5pD  (cytosol)

389. R00838
   D-Glucose 6-phosphate => mi1pD  (cytosol)

390. R00837
   H2O + mi1pD => Myo-Inositol + Phosphate  (cytosol)

391. R00967
   D-Glucose 1-phosphate <=> D-Glucose 6-phosphate  (cytosol)

392. R01178
   D-Glucose 6-phosphate + UDPglucose => H+ + Alpha,alpha'-Trehalose 6-phosphate + UDP C9H11N2O12P2  (cytosol)

393. R01177
   H2O + Alpha,alpha'-Trehalose 6-phosphate => Phosphate + Trehalose  (cytosol)

394. R01179
   H2O + Trehalose => 2 glcD  (cytosol)

395. R00035
   UDPglucose => a_16BDglcn + H+ + UDP C9H11N2O12P2  (cytosol)

396. R00445
   Ergosterol C28H44O + UDPglucose => Ergosterol 3 beta D glucoside C34H54O6 + H+ + UDP C9H11N2O12P2  (cytosol)

397. R00607
   UDPglucose => amy + H+ + UDP C9H11N2O12P2  (cytosol)

398. R00603
   amy + H2O => glcD  (cytosol)

399. R00640
   H2O + UDPglucose => a_14glun + H+ + UDP C9H11N2O12P2  (cytosol)

400. R00828
   (R)-mevalonate + UTP C9H11N2O15P3 => a_5pmev + H+ + UDP C9H11N2O12P2  (cytosol)

401. R01220
   2 H2O + UTP C9H11N2O15P3 => 2 H+ + 2 Phosphate + UMP C9H11N2O9P  (cytosol)

402. R01219
   GTP C10H12N5O14P3 + Uridine => GDP C10H12N5O11P2 + H+ + UMP C9H11N2O9P  (cytosol)

403. R01233
   Alpha-D-Ribose 5-phosphate + Uracil <=> H2O + Pseudouridine 5 phosphate C9H11N2O9P  (cytosol)

404. R00359
   hcysL + serL => cystL + H2O  (cytosol)

405. R00355
   cystL + H2O => a_2obut + cysL + Ammonium  (cytosol)

406. R00358
   ATP C10H12N5O13P3 + cysL + TRNA(Cys) => AMP C10H12N5O7P + L-Cysteinyl-tRNA(Cys) + Diphosphate  (cytosol)

407. R00819
   O Acetyl L homoserine C6H11NO4 + cysL => Acetate + cystL + H+  (cytosol)

408. R00356
   cystL + H2O => hcysL + Ammonium + Pyruvate  (cytosol)

409. R00830
   hcysL + 5 Methyltetrahydropteroyltri L glutamate C25H36N8O12 => Tetrahydropteroyltri L glutamate C24H34N8O12 + metL  (cytosol)

410. R01106
   cysL + O-Succinyl-L-homoserine => cystL + H+ + Succinate  (cytosol)

411. R00362
   Cytidine + GTP C10H12N5O14P3 => CMP C9H12N3O8P + GDP C10H12N5O11P2 + H+  (cytosol)

412. R01024
   H2O + pserL => Phosphate + serL  (cytosol)

413. R00792
   Nicotinamide adenine dinucleotide phosphate + serL <=> a_2amsa + H+ + Nicotinamide adenine dinucleotide phosphate - reduced  (cytosol)

414. R01096
   serL => Ammonium + Pyruvate  (cytosol)

415. R01100
   ATP C10H12N5O13P3 + serL + TRNA(Ser) => AMP C10H12N5O7P + Diphosphate + L-Seryl-tRNA(Ser)  (cytosol)

416. R01009
   H+ + Phenylpyruvate => CO2 + Phenylacetaldehyde  (cytosol)

417. R00199
   H+ + Nicotinamide adenine dinucleotide - reduced + Phenylacetaldehyde => a_2phetoh + Nicotinamide adenine dinucleotide  (cytosol)

418. R00927
   a_2phetoh + Acetyl-CoA => Coenzyme A + Phenethyl acetate C10H12O2  (cytosol)

419. R00201
   H+ + Nicotinamide adenine dinucleotide phosphate - reduced + Phenylacetaldehyde => a_2phetoh + Nicotinamide adenine dinucleotide phosphate  (cytosol)

420. R00208
   H2O + Nicotinamide adenine dinucleotide + Phenylacetaldehyde => 2 H+ + Nicotinamide adenine dinucleotide - reduced + Phenylacetic acid  (cytosol)

421. R00090
   H2O + O-Phospho-4-hydroxy-L-threonine => a_4hthr + Phosphate  (cytosol)

422. R00709
   H2O + L-Histidinol phosphate => L-Histidinol + Phosphate  (cytosol)

423. R00708
   H2O + L-Histidinol + 2 Nicotinamide adenine dinucleotide => 3 H+ + hisL + 2 Nicotinamide adenine dinucleotide - reduced  (cytosol)

424. R00710
   ATP C10H12N5O13P3 + hisL + TRNA(His) => AMP C10H12N5O7P + L-Histidyl-tRNA(His) + Diphosphate  (cytosol)

425. R00758
   H+ + Indolepyruvate C11H8NO3 <=> CO2 + Indole 3 acetaldehyde C10H9NO  (cytosol)

426. R00202
   H+ + Indole 3 acetaldehyde C10H9NO + Nicotinamide adenine dinucleotide - reduced => Indole 3 ethanol C10H11NO + Nicotinamide adenine dinucleotide  (cytosol)

427. R00210
   H2O + Indole 3 acetaldehyde C10H9NO + Nicotinamide adenine dinucleotide phosphate => 2 H+ + Indole 3 acetate C10H8NO2 + Nicotinamide adenine dinucleotide phosphate - reduced  (cytosol)

428. R01188
   ATP C10H12N5O13P3 + TRNA(Trp) + trpL => AMP C10H12N5O7P + Diphosphate + L-Tryptophanyl-tRNA(Trp)  (cytosol)

429. R00316
   Chorismate => Prephenate  (cytosol)

430. R01003
   Nicotinamide adenine dinucleotide + Prephenate => a_34hpp + CO2 + Nicotinamide adenine dinucleotide - reduced  (cytosol)

431. R00058
   a_34hpp + O2 => CO2 + Homogentisate C8H7O4  (cytosol)

432. R01004
   Nicotinamide adenine dinucleotide phosphate + Prephenate => a_34hpp + CO2 + Nicotinamide adenine dinucleotide phosphate - reduced  (cytosol)

433. R01005
   H+ + Prephenate => CO2 + H2O + Phenylpyruvate  (cytosol)

434. R00318
   Chorismate => a_4hbz + Pyruvate  (cytosol)

435. R00443
   a_2pg <=> H2O + Phosphoenolpyruvate  (cytosol)

436. R01053
   ADP C10H12N5O10P2 + H+ + Phosphoenolpyruvate => ATP C10H12N5O13P3 + Pyruvate  (cytosol)

437. R00251
   aspL + ATP C10H12N5O13P3 + glnL + H2O => AMP C10H12N5O7P + asnL + gluL + H+ + Diphosphate  (cytosol)

438. R00249
   asnL + H2O => aspL + Ammonium  (cytosol)

439. R00167
   aspL + GTP C10H12N5O14P3 + IMP C10H11N4O8P => N6-(1,2-Dicarboxyethyl)-AMP + GDP C10H12N5O11P2 + 2 H+ + Phosphate  (cytosol)

440. R00258
   aspL + Carbamoyl phosphate => N-Carbamoyl-L-aspartate + H+ + Phosphate  (cytosol)

441. R00394
   dhorS + H2O <=> N-Carbamoyl-L-aspartate + H+  (cytosol)

442. R00261
   aspL + ATP C10H12N5O13P3 => a_4pasp + ADP C10H12N5O10P2  (cytosol)

443. R00248
   a_4pasp + H+ + Nicotinamide adenine dinucleotide phosphate - reduced => L-Aspartate 4-semialdehyde + Nicotinamide adenine dinucleotide phosphate + Phosphate  (cytosol)

444. R00722
   L-Aspartate 4-semialdehyde + H+ + Nicotinamide adenine dinucleotide - reduced => homL + Nicotinamide adenine dinucleotide  (cytosol)

445. R00724
   Acetyl-CoA + homL <=> O Acetyl L homoserine C6H11NO4 + Coenzyme A  (cytosol)

446. R00173
   O Acetyl L homoserine C6H11NO4 + Methanethiol CH4S => Acetate + H+ + metL  (cytosol)

447. R00174
   O Acetyl L homoserine C6H11NO4 + Hydrogen sulfide => Acetate + H+ + hcysL  (cytosol)

448. R00725
   ATP C10H12N5O13P3 + homL => ADP C10H12N5O10P2 + H+ + O-Phospho-L-homoserine  (cytosol)

449. R01157
   H2O + O-Phospho-L-homoserine => Phosphate + thrL  (cytosol)

450. R01154
   thrL => Acetaldehyde + Glycine  (cytosol)

451. R01155
   thrL => a_2obut + Ammonium  (cytosol)

452. R01160
   ATP C10H12N5O13P3 + thrL + TRNA(Thr) => AMP C10H12N5O7P + Diphosphate + L-Threonyl-tRNA(Thr)  (cytosol)

453. R00723
   L-Aspartate 4-semialdehyde + H+ + Nicotinamide adenine dinucleotide phosphate - reduced => homL + Nicotinamide adenine dinucleotide phosphate  (cytosol)

454. R00271
   aspL + ATP C10H12N5O13P3 + TRNA(Asp) => AMP C10H12N5O7P + L-Aspartyl-tRNA(Asp) + Diphosphate  (cytosol)

455. R00256
   asnL + ATP C10H12N5O13P3 + TRNA Asn C10H17O10PR2 => AMP C10H12N5O7P + L-Asparaginyl-tRNA(Asn) + Diphosphate  (cytosol)

456. R00308
   2 ATP C10H12N5O13P3 + glnL + H2O + Bicarbonate => 2 ADP C10H12N5O10P2 + Carbamoyl phosphate + gluL + 2 H+ + Phosphate  (cytosol)

457. R00615
   ATP C10H12N5O13P3 + glnL + TRNA(Gln) => AMP C10H12N5O7P + L-Glutaminyl-tRNA(Gln) + Diphosphate  (cytosol)

458. R00216
   Allantoate + H2O <=> (-)-Ureidoglycolate + Urea CH4N2O  (cytosol)

459. R01204
   2 H+ + H2O + (-)-Ureidoglycolate <=> CO2 + Glyoxylate + 2 Ammonium  (cytosol)

460. R00169
   alaL + Glyoxylate => Glycine + Pyruvate  (cytosol)

461. R00800
   Acetyl-CoA + Glyoxylate + H2O => Coenzyme A + H+ + malL  (cytosol)

462. R00558
   Fumarate + H2O <=> malL  (cytosol)

463. R01215
   ATP C10H12N5O13P3 + Bicarbonate + Urea CH4N2O <=> ADP C10H12N5O10P2 + Allophanate C2H3N2O3 + H+ + Phosphate  (cytosol)

464. R00220
   Allophanate C2H3N2O3 + 3 H+ + H2O => 2 CO2 + 2 Ammonium  (cytosol)

465. R00245
   argL + ATP C10H12N5O13P3 + TRNA(Arg) => AMP C10H12N5O7P + L-Arginyl-tRNA(Arg) + Diphosphate  (cytosol)

466. R00393
   dhorS + Fumarate => Orotate C5H3N2O4 + Succinate  (cytosol)

467. R01126
   H2O + Nicotinamide adenine dinucleotide phosphate + Succinic semialdehyde => 2 H+ + Nicotinamide adenine dinucleotide phosphate - reduced + Succinate  (cytosol)

468. R00796
   ATP C10H12N5O13P3 + lysL + TRNA(Lys) => AMP C10H12N5O7P + L-Lysine-tRNA (Lys) + Diphosphate  (cytosol)

469. R00098
   L 2 Aminoadipate C6H10NO4 + ATP C10H12N5O13P3 + H+ + Nicotinamide adenine dinucleotide - reduced => L 2 Aminoadipate 6 semialdehyde C6H11NO3 + AMP C10H12N5O7P + Nicotinamide adenine dinucleotide + Diphosphate  (cytosol)

470. R00900
   H2O + IMP C10H11N4O8P => Inosine + Phosphate  (cytosol)

471. R00759
   ATP C10H12N5O13P3 + Inosine => ADP C10H12N5O10P2 + H+ + IMP C10H11N4O8P  (cytosol)

472. R00520
   Acetyl-CoA + 9 H+ + 3 Malonyl CoA C24H33N7O19P3S + 6 Nicotinamide adenine dinucleotide phosphate - reduced => 3 CO2 + 3 Coenzyme A + 3 H2O + 6 Nicotinamide adenine dinucleotide phosphate + c080coa  (cytosol)

473. R00521
   c080coa + 3 H+ + Malonyl CoA C24H33N7O19P3S + 2 Nicotinamide adenine dinucleotide phosphate - reduced => CO2 + Coenzyme A + H2O + 2 Nicotinamide adenine dinucleotide phosphate + c100coa  (cytosol)

474. R00522
   c100coa + 3 H+ + Malonyl CoA C24H33N7O19P3S + 2 Nicotinamide adenine dinucleotide phosphate - reduced => CO2 + Coenzyme A + H2O + 2 Nicotinamide adenine dinucleotide phosphate + c120coa  (cytosol)

475. R00523
   c120coa + 3 H+ + Malonyl CoA C24H33N7O19P3S + 2 Nicotinamide adenine dinucleotide phosphate - reduced => CO2 + Coenzyme A + H2O + 2 Nicotinamide adenine dinucleotide phosphate + c140coa  (cytosol)

476. R00345
   Acetyl-CoA + L-Carnitine <=> O Acetylcarnitine C9H17NO4 + Coenzyme A  (cytosol)

477. R00923
   Acetyl-CoA + Ethanol => Acetic ester C4H8O2 + Coenzyme A  (cytosol)

478. R00124
   Acetic ester C4H8O2 + H2O => Acetate + Ethanol + H+  (cytosol)

479. R00924
   Acetyl-CoA + Isoamyl alcohol C5H12O => Coenzyme A + Isoamyl acetate C7H14O2  (cytosol)

480. R00122
   H2O + Isoamyl acetate C7H14O2 => Acetate + H+ + Isoamyl alcohol C5H12O  (cytosol)

481. R00925
   a_2mbtoh + Acetyl-CoA => a_2mbac + Coenzyme A  (cytosol)

482. R00955
   Acetyl-CoA + Peptide C2H4NO2RC2H2NOR => Nalpha Acetylpeptide C6H7N2O4R2 + Coenzyme A + H+  (cytosol)

483. R00575
   D-Glucosamine 6-phosphate + H2O => D-Fructose 6-phosphate + Ammonium  (cytosol)

484. R00961
   D-Glucosamine 1-phosphate <=> D-Glucosamine 6-phosphate  (cytosol)

485. R00008
   7,8-Dihydrofolate + H+ + Nicotinamide adenine dinucleotide phosphate - reduced => Nicotinamide adenine dinucleotide phosphate + 5,6,7,8-Tetrahydrofolate  (mitochondrion)

486. R00557
   ATP C10H12N5O13P3 + Formate + 5,6,7,8-Tetrahydrofolate => a_10fthf + ADP C10H12N5O10P2 + Phosphate  (mitochondrion)

487. R00539
   a_10fthf + L-Methionyl-tRNA (Met) => N-Formylmethionyl-tRNA + H+ + 5,6,7,8-Tetrahydrofolate  (mitochondrion)

488. R00589
   S aminomethyldihydrolipoamide C9H21N2OS2 + 5,6,7,8-Tetrahydrofolate => Dihydrolipoamide C8H17NOS2 + 5,10-Methylenetetrahydrofolate + Ammonium  (mitochondrion)

489. R00590
   Dihydrolipoamide C8H17NOS2 + Nicotinamide adenine dinucleotide <=> H+ + Lipoamide C8H15NOS2 + Nicotinamide adenine dinucleotide - reduced  (mitochondrion)

490. R00177
   2-Oxoglutarate + H+ + Lipoamide C8H15NOS2 <=> CO2 + S Succinyldihydrolipoamide C12H20NO4S2  (mitochondrion)

491. R00178
   Coenzyme A + S Succinyldihydrolipoamide C12H20NO4S2 => Dihydrolipoamide C8H17NOS2 + Succinyl-CoA  (mitochondrion)

492. R00951
   Dihydrolipoamide C8H17NOS2 + Nicotinamide adenine dinucleotide => H+ + Lipoamide C8H15NOS2 + Nicotinamide adenine dinucleotide - reduced  (mitochondrion)

493. R00588
   Glycine + H+ + Lipoamide C8H15NOS2 <=> S aminomethyldihydrolipoamide C9H21N2OS2 + CO2  (mitochondrion)

494. R00183
   Glycine + H+ + Succinyl-CoA => a_5aop + CO2 + Coenzyme A  (mitochondrion)

495. R01133
   ATP C10H12N5O13P3 + Coenzyme A + Succinate <=> ADP C10H12N5O10P2 + Phosphate + Succinyl-CoA  (mitochondrion)

496. R00600
   serL + 5,6,7,8-Tetrahydrofolate <=> Glycine + H2O + 5,10-Methylenetetrahydrofolate  (mitochondrion)

497. R00591
   Glycine + H+ + Lipoylprotein S2X <=> S Aminomethyldihydrolipoylprotein CH6NS2X + CO2  (mitochondrion)

498. R00592
   S Aminomethyldihydrolipoylprotein CH6NS2X + 5,6,7,8-Tetrahydrofolate => Dihydrolipolprotein H2S2X + 5,10-Methylenetetrahydrofolate + Ammonium  (mitochondrion)

499. R00593
   Dihydrolipolprotein H2S2X + Nicotinamide adenine dinucleotide <=> H+ + Lipoylprotein S2X + Nicotinamide adenine dinucleotide - reduced  (mitochondrion)

500. R00847
   5,10-Methylenetetrahydrofolate + Nicotinamide adenine dinucleotide phosphate <=> 5,10-Methenyltetrahydrofolate + Nicotinamide adenine dinucleotide phosphate - reduced  (mitochondrion)

501. R00844
   H2O + 5,10-Methenyltetrahydrofolate <=> a_10fthf + H+  (mitochondrion)

502. R01141
   H2O + 5,10-Methenyltetrahydrofolate => a_5fthf + H+  (mitochondrion)

503. R00554
   a_5fthf + ATP C10H12N5O13P3 => ADP C10H12N5O10P2 + 5,10-Methenyltetrahydrofolate + Phosphate  (mitochondrion)

504. R00638
   Glycine + Nicotinamide adenine dinucleotide + 5,6,7,8-Tetrahydrofolate => CO2 + 5,10-Methylenetetrahydrofolate + Nicotinamide adenine dinucleotide - reduced + Ammonium  (mitochondrion)

505. R00016
   dhorS + O2 => H2O2 + Orotate C5H3N2O4  (cytosol)

506. R00020
   L Kynurenine C10H12N2O3 + H2O => alaL + Anthranilate + H+  (cytosol)

507. R00188
   alaL + ATP C10H12N5O13P3 + TRNA(Ala) => L-Alanyl-tRNA(Ala) + AMP C10H12N5O7P + Diphosphate  (cytosol)

508. R00022
   2 H+ + 5-Phospho-alpha-D-ribose 1-diphosphate + Quinolinate => CO2 + Nicotinate D-ribonucleotide + Diphosphate  (mitochondrion)

509. R00896
   ATP C10H12N5O13P3 + H+ + Nicotinate D-ribonucleotide => Deamino-NAD+ + Diphosphate  (mitochondrion)

510. R00033
   a_13BDglcn + H2O => glcD  (extracellular space)

511. R00036
   a_23camp + H+ + H2O => Adenosine 2 phosphate C10H14N5O7P  (cytosol)

512. R00039
   a_2doxg6p + H2O => a_2dglc + Phosphate  (cytosol)

513. R00057
   a_34hpp + H+ + Nicotinamide adenine dinucleotide - reduced => a_34hpl + Nicotinamide adenine dinucleotide  (mitochondrion)

514. R01136
   a_34hpl => Trans 4 Hydroxycinnamate C9H7O3 + H2O  (mitochondrion)

515. R00336
   Trans 4 Hydroxycinnamate C9H7O3 + ATP C10H12N5O13P3 + Coenzyme A => AMP C10H12N5O7P + P coumaroyl CoA C30H38N7O18P3S1 + Diphosphate  (mitochondrion)

516. R00085
   Coenzyme A + P coumaroyl CoA C30H38N7O18P3S1 + H2O + Nicotinamide adenine dinucleotide => a_4hbzcoa + Acetyl-CoA + H+ + Nicotinamide adenine dinucleotide - reduced  (mitochondrion)

517. R00086
   a_4hbzcoa + H2O => a_4hbz + Coenzyme A + H+  (mitochondrion)

518. R00685
   a_4hbz + All trans Hexaprenyl diphosphate C30H49O7P2 => a_3ophb_5 + Diphosphate  (mitochondrion)

519. R00078
   a_3ophb_5 + 0.5 O2 => a_3dh5hpb  (mitochondrion)

520. R00064
   a_3dh5hpb + S-Adenosyl-L-methionine => a_3hph5mb + S-Adenosyl-L-homocysteine + H+  (mitochondrion)

521. R00068
   a_3hph5mb => a_2hp6mp + CO2  (mitochondrion)

522. R00043
   a_2hp6mp + O2 => a_2hp6mbq + H2O  (mitochondrion)

523. R00044
   a_2hp6mbq + S-Adenosyl-L-methionine => a_2hpmmbq + S-Adenosyl-L-homocysteine + H+  (mitochondrion)

524. R00045
   a_2hpmmbq + 0.5 O2 => a_2hpmhmbq  (mitochondrion)

525. R00042
   a_2hpmhmbq + S-Adenosyl-L-methionine => S-Adenosyl-L-homocysteine + H+ + Ubiquinone 6 C39H58O4  (mitochondrion)

526. R00114
   Acetyl-CoA + ATP C10H12N5O13P3 + Bicarbonate <=> ADP C10H12N5O10P2 + H+ + Malonyl CoA C24H33N7O19P3S + Phosphate  (mitochondrion)

527. R00810
   ACP + Malonyl CoA C24H33N7O19P3S <=> Coenzyme A + Malonyl-[acyl-carrier protein]  (mitochondrion)

528. R00510
   Acetyl-ACP + 9 H+ + 3 Malonyl-[acyl-carrier protein] + 6 Nicotinamide adenine dinucleotide phosphate - reduced => 3 ACP + 3 CO2 + 3 H2O + 6 Nicotinamide adenine dinucleotide phosphate + c080ACP  (mitochondrion)

529. R00133
   ACP + Acetyl-CoA <=> Acetyl-ACP + Coenzyme A  (mitochondrion)

530. R00511
   c080ACP + 3 H+ + Malonyl-[acyl-carrier protein] + 2 Nicotinamide adenine dinucleotide phosphate - reduced => ACP + CO2 + 3 H2O + 2 Nicotinamide adenine dinucleotide phosphate + c100ACP  (mitochondrion)

531. R00512
   c100ACP + 3 H+ + Malonyl-[acyl-carrier protein] + 2 Nicotinamide adenine dinucleotide phosphate - reduced => ACP + CO2 + 3 H2O + 2 Nicotinamide adenine dinucleotide phosphate + c120ACP  (mitochondrion)

532. R00513
   c120ACP + 3 H+ + Malonyl-[acyl-carrier protein] + 2 Nicotinamide adenine dinucleotide phosphate - reduced => ACP + CO2 + 3 H2O + 2 Nicotinamide adenine dinucleotide phosphate + c140ACP  (mitochondrion)

533. R00515
   c140ACP + 3 H+ + Malonyl-[acyl-carrier protein] + 2 Nicotinamide adenine dinucleotide phosphate - reduced => ACP + CO2 + 3 H2O + 2 Nicotinamide adenine dinucleotide phosphate + c160ACP  (mitochondrion)

534. R00517
   c160ACP + 3 H+ + Malonyl-[acyl-carrier protein] + 2 Nicotinamide adenine dinucleotide phosphate - reduced => ACP + CO2 + 3 H2O + 2 Nicotinamide adenine dinucleotide phosphate + c180ACP  (mitochondrion)

535. R00518
   c160ACP + 4 H+ + Malonyl-[acyl-carrier protein] + 3 Nicotinamide adenine dinucleotide phosphate - reduced + O2 => ACP + CO2 + 4 H2O + 3 Nicotinamide adenine dinucleotide phosphate + c181ACP  (mitochondrion)

536. R00519
   c160ACP + 5 H+ + Malonyl-[acyl-carrier protein] + 4 Nicotinamide adenine dinucleotide phosphate - reduced + 2 O2 => ACP + CO2 + 5 H2O + 4 Nicotinamide adenine dinucleotide phosphate + c182ACP  (mitochondrion)

537. R00516
   c140ACP + 4 H+ + Malonyl-[acyl-carrier protein] + 3 Nicotinamide adenine dinucleotide phosphate - reduced + O2 => ACP + CO2 + 4 H2O + 3 Nicotinamide adenine dinucleotide phosphate + c161ACP  (mitochondrion)

538. R00514
   c120ACP + 4 H+ + Malonyl-[acyl-carrier protein] + 3 Nicotinamide adenine dinucleotide phosphate - reduced + O2 => ACP + CO2 + 4 H2O + 3 Nicotinamide adenine dinucleotide phosphate + c141ACP  (mitochondrion)

539. R00120
   Acetyl-CoA + gluL => N-Acetyl-L-glutamate + Coenzyme A + H+  (mitochondrion)

540. R00119
   N-Acetyl-L-glutamate + ATP C10H12N5O13P3 => N-Acetyl-L-glutamyl 5-phosphate + ADP C10H12N5O10P2  (mitochondrion)

541. R00168
   N-Acetyl-L-glutamyl 5-phosphate + H+ + Nicotinamide adenine dinucleotide phosphate - reduced => N-Acetyl-L-glutamate 5-semialdehyde + Nicotinamide adenine dinucleotide phosphate + Phosphate  (mitochondrion)

542. R00138
   N-Acetyl-L-glutamate 5-semialdehyde + gluL => N2-Acetyl-L-ornithine + 2-Oxoglutarate  (mitochondrion)

543. R00936
   N2-Acetyl-L-ornithine + gluL => N-Acetyl-L-glutamate + Ornithine  (mitochondrion)

544. R00186
   2-Oxoglutarate + alaL <=> gluL + Pyruvate  (mitochondrion)

545. R00269
   2-Oxoglutarate + aspL <=> gluL + Oxaloacetate  (mitochondrion)

546. R00632
   ATP C10H12N5O13P3 + gluL + TRNA (Glu) => AMP C10H12N5O7P + L-Glutamyl-tRNA(Glu) + Diphosphate  (mitochondrion)

547. R00750
   2-Oxoglutarate + ileL <=> a_3mop + gluL  (mitochondrion)

548. R00783
   2-Oxoglutarate + leuL <=> a_4mop + gluL  (mitochondrion)

549. R01198
   a_34hpp + gluL => 2-Oxoglutarate + tyrL  (mitochondrion)

550. R00441
   2-Oxoglutarate + L erythro 4 Hydroxyglutamate C5H8NO5 => a_4H2Oglt + gluL  (mitochondrion)

551. R00686
   Acetyl-CoA + 2-Oxoglutarate + H2O => Coenzyme A + H+ + 2 Hydroxybutane 1 2 4 tricarboxylate C7H7O7  (mitochondrion)

552. R00806
   2 Hydroxybutane 1 2 4 tricarboxylate C7H7O7 <=> But 1 ene 1 2 4 tricarboxylate C7H5O6 + H2O  (mitochondrion)

553. R00684
   But 1 ene 1 2 4 tricarboxylate C7H5O6 + H2O <=> Homoisocitrate C7H7O7  (mitochondrion)

554. R00704
   Homoisocitrate C7H7O7 + Nicotinamide adenine dinucleotide <=> H+ + Nicotinamide adenine dinucleotide - reduced + Oxaloglutarate C7H5O7  (mitochondrion)

555. R00938
   H+ + Oxaloglutarate C7H5O7 <=> a_2oxoadp + CO2  (mitochondrion)

556. R01225
   2-Oxoglutarate + valL => a_3mob + gluL  (mitochondrion)

557. R00768
   a_3mob + Acetyl-CoA + H2O => a_3c3hmp + Coenzyme A + H+  (mitochondrion)

558. R01201
   ATP C10H12N5O13P3 + TRNA(Tyr) + tyrL => AMP C10H12N5O7P + Diphosphate + L-Tyrosyl-tRNA(Tyr)  (mitochondrion)

559. R00342
   Acetyl-CoA + H2O + Oxaloacetate => Citrate + Coenzyme A + H+  (mitochondrion)

560. R00137
   Citrate <=> Isocitrate  (mitochondrion)

561. R00736
   Isocitrate + Nicotinamide adenine dinucleotide => 2-Oxoglutarate + CO2 + Nicotinamide adenine dinucleotide - reduced  (mitochondrion)

562. R00738
   Isocitrate + Nicotinamide adenine dinucleotide phosphate => 2-Oxoglutarate + CO2 + Nicotinamide adenine dinucleotide phosphate - reduced  (mitochondrion)

563. R00812
   malL + Nicotinamide adenine dinucleotide <=> H+ + Nicotinamide adenine dinucleotide - reduced + Oxaloacetate  (mitochondrion)

564. R00121
   a_2obut + H+ + Pyruvate => a_2ahbut + CO2  (mitochondrion)

565. R00771
   a_2ahbut + H+ + Nicotinamide adenine dinucleotide phosphate - reduced => a_23dhmp + Nicotinamide adenine dinucleotide phosphate  (mitochondrion)

566. R00386
   a_23dhmp => a_3mop + H2O  (mitochondrion)

567. R00125
   H+ + 2 Pyruvate => alacS + CO2  (mitochondrion)

568. R00770
   alacS + H+ + Nicotinamide adenine dinucleotide phosphate - reduced => a_23dhmb + Nicotinamide adenine dinucleotide phosphate  (mitochondrion)

569. R00385
   a_23dhmb => a_3mob + H2O  (mitochondrion)

570. R00952
   Coenzyme A + Nicotinamide adenine dinucleotide + Pyruvate => Acetyl-CoA + CO2 + Nicotinamide adenine dinucleotide - reduced  (mitochondrion)

571. R00126
   Acetyl-CoA + H2O => Acetate + Coenzyme A + H+  (mitochondrion)

572. R00143
   Acetate + ATP C10H12N5O13P3 + Coenzyme A => Acetyl-CoA + AMP C10H12N5O7P + Diphosphate  (mitochondrion)

573. R00343
   O Acetylcarnitine C9H17NO4 + Coenzyme A <=> Acetyl-CoA + L-Carnitine  (mitochondrion)

574. R00714
   Coenzyme A + H+ + Hydroxymethylglutaryl CoA C27H39N7O20P3S <=> Acetoacetyl-CoA + Acetyl-CoA + H2O  (mitochondrion)

575. R00102
   a_4abutn + H2O + Nicotinamide adenine dinucleotide => a_4abut + 2 H+ + Nicotinamide adenine dinucleotide - reduced  (mitochondrion)

576. R00105
   a_3odcoa + Coenzyme A => Acetyl-CoA + c080coa  (peroxisome)

577. R00344
   Acetyl-CoA + L-Carnitine <=> O Acetylcarnitine C9H17NO4 + Coenzyme A  (peroxisome)

578. R00801
   Acetyl-CoA + Glyoxylate + H2O => Coenzyme A + H+ + malL  (peroxisome)

579. R00813
   malL + Nicotinamide adenine dinucleotide <=> H+ + Nicotinamide adenine dinucleotide - reduced + Oxaloacetate  (peroxisome)

580. R00270
   2-Oxoglutarate + aspL <=> gluL + Oxaloacetate  (peroxisome)

581. R01199
   a_34hpp + gluL => 2-Oxoglutarate + tyrL  (peroxisome)

582. R00442
   2-Oxoglutarate + L erythro 4 Hydroxyglutamate C5H8NO5 => a_4H2Oglt + gluL  (peroxisome)

583. R00481
   c080 + ATP C10H12N5O13P3 + Coenzyme A <=> c080coa + AMP C10H12N5O7P + Diphosphate  (peroxisome)

584. R00503
   c080coa + 3 Coenzyme A + 3 H2O + 3 Nicotinamide adenine dinucleotide + 3 O2 => 4 Acetyl-CoA + 3 H+ + 3 H2O2 + 3 Nicotinamide adenine dinucleotide - reduced  (peroxisome)

585. R01033
   H2O + c080coa => Coenzyme A + H+ + c080  (peroxisome)

586. R00106
   a_3oddcoa + Coenzyme A => Acetyl-CoA + c100coa  (peroxisome)

587. R00127
   c100coa + O2 => H2O2 + Trans-Dec-2-enoyl-CoA  (peroxisome)

588. R00435
   a_3hdcoa <=> Trans-Dec-2-enoyl-CoA + H2O  (peroxisome)

589. R00482
   c100 + ATP C10H12N5O13P3 + Coenzyme A <=> c100coa + AMP C10H12N5O7P + Diphosphate  (peroxisome)

590. R01028
   c100coa + H2O => Coenzyme A + H+ + c100  (peroxisome)

591. R00107
   a_3otdcoa + Coenzyme A => Acetyl-CoA + c120coa  (peroxisome)

592. R00128
   c120coa + O2 => H2O2 + Trans-Dodec-2-enoyl-CoA  (peroxisome)

593. R00436
   a_3hddcoa <=> Trans-Dodec-2-enoyl-CoA + H2O  (peroxisome)